Methyprylon Drug Metabolism (SMP0130766)

Organism: Homo sapiens
Category: Metabolite Pathway / Metabolic

Summary:
Methyprylon is a drug that is not metabolized by the human body as determined by current research and biotransformer analysis. Methyprylon passes through the liver and is then excreted from the body mainly through the kidney.

Proteins:
Solute carrier organic anion transporter family member 1B1 (SLCO1B1, Q9Y6L6)

Compounds and other labels in the diagram:
Liver; Methyprylon

References:
PMID 29126136, PMID 10358072, PMID 10601278, PMID 10644574